Regulon: Cobalamin regulon
Organism: Bacteroides stercoris ATCC 43183
Source: RegPrecise 3
Regulator type: RNA regulatory element
Size: 22 genes in 5 operons
Method: comparative genomics reconstruction; positions are relative to the first gene's start codon
Biological process: Cobalamin biosynthesis
Effector: Adenosylcobalamin
Regulator family: RF00174
Regulog: Cobalamin - Bacteroidaceae

Regulated operons:
- btuB4-cbiK-cbiHC-cbiET-cbiGF-cbiJD. Element: ATATTTGTCACCGCT... at -337 (score 74.1). Genes: btuB4 (BACSTE_00635): B12-regulated TonB-dependent outer membrane receptor; cbiK (BACSTE_00636): Sirohydrochlorin cobaltochelatase CbiK (EC 4.99.1.3); cbiHC (BACSTE_00637): Cobalt-precorrin-3b C17-methyltransferase / Cobalt-precorrin-8x methylmutase (EC 5.4.1.2); cbiET (BACSTE_00638): Cobalt-precorrin-6y C5-methyltransferase (EC 2.1.1.-) / Cobalt-precorrin-6y C15-methyltransferase [decarboxylating] (EC 2.1.1.-); cbiGF (BACSTE_00639): Cobalamin biosynthesis protein CbiG / Cobalt-precorrin-4 C11-methyltransferase (EC 2.1.1.133); cbiJD (BACSTE_00640): Cobalt-precorrin-6x reductase (EC 1.3.1.54) / Cobalt-precorrin-6 synthase, anaerobic.
- btuB5-cbiK. Element: TCTTTACCCCCGGAA... at -340 (score 80.1). Genes: btuB5 (BACSTE_00632): Outer membrane vitamin B12 receptor BtuB; cbiK (BACSTE_00633): Sirohydrochlorin cobaltochelatase CbiK (EC 4.99.1.3).
- btuB1-BACSTE_00918-btuF1-btuC1. Element: CCTATCTTTGCCGGC... at -258 (score 100.8). Genes: btuB1 (BACSTE_00919): Outer membrane vitamin B12 receptor BtuB; BACSTE_00918: Hypothetical protein; btuF1 (BACSTE_00917): Vitamin B12 ABC transporter, B12-binding component BtuF1; btuC1 (BACSTE_00916): Vitamin B12 ABC transporter, permease component BtuC1.
- BACSTE_00799-BACSTE_00798-BACSTE_00797-BACSTE_00796-btuB2-btuF2-btuC2-btuD2-BACSTE_00791. Element: AATTTTGCAGTCGGG... at -348 (score 110). Genes: BACSTE_00799: Hypothetical protein; BACSTE_00798: Putative cell surface protein; BACSTE_00797: Putative cell wall biogenesis protein secretory protein; BACSTE_00796: Putative surface layer protein secretory protein; btuB2 (BACSTE_00795): Outer membrane vitamin B12 receptor BtuB; btuF2 (BACSTE_00794): Vitamin B12 ABC transporter, B12-binding component BtuF1; btuC2 (BACSTE_00793): Vitamin B12 ABC transporter, permease component BtuC1; btuD2 (BACSTE_00792): Vitamin B12 ABC transporter, ATPase component; BACSTE_00791: Hypothetical protein.
- BT1483. Element: ATTATCTTTGCGATG... at 1831 (score 98.8). Genes: BT1483 (BACSTE_01770): two-component system sensor histidine kinase.
